pyrazinamide + H2O = pyrazine-2-carboxylate + NH4(+)
Rhea reaction RHEA:35063

Left side:
- pyrazinamide [pyrazinecarboxamide]: CHEBI:45285; formula C5H5N3O, charge 0; SMILES NC(=O)c1cnccn1
- H2O [water]: CHEBI:15377; formula H2O, charge 0; SMILES O
Right side:
- pyrazine-2-carboxylate: CHEBI:71266; formula C5H3N2O2, charge -1; SMILES O=C([O-])c1cnccn1
- NH4(+) [ammonium]: CHEBI:28938; formula H4N, charge 1; SMILES [NH4+]
Reaction SMILES (left to right): NC(=O)C1=NC=CN=C1.[H]O[H]>>O=C([O-])C1=NC=CN=C1.[H][N+]([H])([H])[H]
Status: approved, chemically balanced.
Gene Ontology function: GO:0004040 amidase activity
Cross-references: EcoCyc PYRAZIN-RXN; MetaCyc PYRAZIN-RXN
Comment: Reaction catalyzed by pyrazinamidase (PZAase)
Specific form of: a monocarboxylic acid amide + H2O = a monocarboxylate + NH4(+) (RHEA:12020)

Enzymes curated in Swiss-Prot (2 proteins, 2 organisms):
- Mycobacterium tuberculosis (strain ATCC 25618 / H37Rv): pncA, Nicotinamidase/pyrazinamidase (I6XD65; experimental; PMID:18201201)
- Escherichia coli (strain K12): pncA, Nicotinamidase (P21369; curator inference; PMID:8726014)

Literature: PMID:10986252, PMID:8726014, PMID:11714269
